Organism: Campylobacter curvus 525.92
EC: 1.17.7.3
Specific function: Converts 2C-methyl-D-erythritol 2,4-cyclodiphosphate (ME-2,4cPP) into 1-hydroxy-2-methyl-2-(E)-butenyl 4-diphosphate.
Domains: GcpE (PF04551)

Pathways:
Biosynthesis of secondary metabolites (map01110); isopentenyl diphosphate biosynthesis via DXP pathway; Terpenoid backbone biosynthesis (map00900)

Associated metabolites:
2-C-Methyl-D-erythritol

Gene Ontology:
Biological process: terpenoid biosynthetic process; isopentenyl diphosphate biosynthetic process, methylerythritol 4-phosphate pathway
Molecular function: 4 iron, 4 sulfur cluster binding; iron ion binding; 4-hydroxy-3-methylbut-2-en-1-yl diphosphate synthase activity

Protein: 4-hydroxy-3-methylbut-2-en-1-yl diphosphate synthase (flavodoxin) (gene ISPG, UniProt A7GZ54, HMDBP12217); also called 1-hydroxy-2-methyl-2-(E)-butenyl 4-diphosphate synthase